Left side:
- (3R)-hydroxydecanoyl-[ACP]: GENERIC:9638; reactive part O-(S-3R-hydroxydecanoylpantetheine-4'-phosphoryl)-L-serine residue (CHEBI:78466)
Right side:
- (2E)-decenoyl-[ACP]: GENERIC:9639; reactive part O-(S-2E-decenoylpantetheine-4'-phosphoryl)-L-serine residue (CHEBI:78467)
- H2O [water]: CHEBI:15377; formula H2O, charge 0; SMILES O
Reaction SMILES (left to right): *N[C@@H](COP(=O)([O-])OCC(C)(C)[C@@H](O)C(=O)NCCC(=O)NCCSC(=O)C[C@H](O)CCCCCCC)C(*)=O>>*N[C@@H](COP(=O)([O-])OCC(C)(C)[C@@H](O)C(=O)NCCC(=O)NCCSC(=O)/C=C/CCCCCCC)C(*)=O.[H]O[H]
Status: approved, chemically balanced.

Enzymes curated in Swiss-Prot (199 proteins, 197 organisms):
- Arabidopsis thaliana (Mouse-ear cress): MTHD, 3-hydroxyacyl-[acyl-carrier-protein] dehydratase, mitochondrial (Q9FJI2; physiological direction left-to-right; experimental; PMID:28202596)
- Escherichia coli (strain K12): fabA, 3-hydroxydecanoyl-[acyl-carrier-protein] dehydratase (P0A6Q3; physiological direction left-to-right; experimental; PMID:8910376); fabZ, 3-hydroxyacyl-[acyl-carrier-protein] dehydratase FabZ (P0A6Q6; physiological direction left-to-right; experimental; PMID:8910376)
- Homo sapiens (Human): FASN, Fatty acid synthase (P49327; physiological direction left-to-right; experimental; PMID:7567999, PMID:8962082, PMID:9356448); HTD2, Hydroxyacyl-thioester dehydratase type 2, mitochondrial (P86397; physiological direction left-to-right; experimental; PMID:17898086)
- Actinobacillus pleuropneumoniae serotype 3 (strain JL03): fabA, 3-hydroxydecanoyl-[acyl-carrier-protein] dehydratase (B0BTG8; by sequence model)
- Actinobacillus pleuropneumoniae serotype 5b (strain L20): fabA, 3-hydroxydecanoyl-[acyl-carrier-protein] dehydratase (A3N3I3; by sequence model)
- Actinobacillus pleuropneumoniae serotype 7 (strain AP76): fabA, 3-hydroxydecanoyl-[acyl-carrier-protein] dehydratase (B3H2V8; by sequence model)
- Actinobacillus succinogenes (strain ATCC 55618 / DSM 22257 / CCUG 43843 / 130Z): fabA, 3-hydroxydecanoyl-[acyl-carrier-protein] dehydratase (A6VPA5; by sequence model)
- Afipia carboxidovorans (strain ATCC 49405 / DSM 1227 / KCTC 32145 / OM5) (Oligotropha carboxidovorans): fabA, 3-hydroxydecanoyl-[acyl-carrier-protein] dehydratase (B6JCR2; by sequence model)
- Agrobacterium fabrum (strain C58 / ATCC 33970) (Agrobacterium tumefaciens (strain C58)): fabA, 3-hydroxydecanoyl-[acyl-carrier-protein] dehydratase (Q7D235; by sequence model)
- Alcanivorax borkumensis (strain ATCC 700651 / DSM 11573 / NCIMB 13689 / SK2): fabA, 3-hydroxydecanoyl-[acyl-carrier-protein] dehydratase (Q0VRB5; by sequence model)
- Aliivibrio fischeri (strain ATCC 700601 / ES114) (Vibrio fischeri): fabA, 3-hydroxydecanoyl-[acyl-carrier-protein] dehydratase (Q5E5A9; by sequence model)
- Aliivibrio fischeri (strain MJ11) (Vibrio fischeri): fabA, 3-hydroxydecanoyl-[acyl-carrier-protein] dehydratase (B5FE24; by sequence model)
- Aliivibrio salmonicida (strain LFI1238) (Vibrio salmonicida (strain LFI1238)): fabA, 3-hydroxydecanoyl-[acyl-carrier-protein] dehydratase (B6ELS3; by sequence model)
- Alkalilimnicola ehrlichii (strain ATCC BAA-1101 / DSM 17681 / MLHE-1): fabA, 3-hydroxydecanoyl-[acyl-carrier-protein] dehydratase (Q0A8W4; by sequence model)
- Azotobacter vinelandii (strain DJ / ATCC BAA-1303): fabA, 3-hydroxydecanoyl-[acyl-carrier-protein] dehydratase (C1DLY7; by sequence model)
- Baumannia cicadellinicola subsp. Homalodisca coagulata: fabA, 3-hydroxydecanoyl-[acyl-carrier-protein] dehydratase (Q1LT61; by sequence model)
- Blochmanniella floridana: fabA, 3-hydroxydecanoyl-[acyl-carrier-protein] dehydratase (Q7U352; by sequence model)
- Blochmanniella pennsylvanica (strain BPEN): fabA, 3-hydroxydecanoyl-[acyl-carrier-protein] dehydratase (Q492P4; by sequence model)
- Bos taurus (Bovine): FASN, Fatty acid synthase (Q71SP7; physiological direction left-to-right; curator inference; PMID:16772574)
- Bradyrhizobium diazoefficiens (strain JCM 10833 / BCRC 13528 / IAM 13628 / NBRC 14792 / USDA 110): fabA, 3-hydroxydecanoyl-[acyl-carrier-protein] dehydratase (Q89WC3; by sequence model)
- Bradyrhizobium sp. (strain BTAi1 / ATCC BAA-1182): fabA, 3-hydroxydecanoyl-[acyl-carrier-protein] dehydratase (A5E877; by sequence model)
- Bradyrhizobium sp. (strain ORS 278): fabA, 3-hydroxydecanoyl-[acyl-carrier-protein] dehydratase (A4YJF9; by sequence model)
- Brucella abortus (strain 2308): fabA, 3-hydroxydecanoyl-[acyl-carrier-protein] dehydratase (Q2YQQ8; by sequence model)
- Brucella abortus (strain S19): fabA, 3-hydroxydecanoyl-[acyl-carrier-protein] dehydratase (B2S9G5; by sequence model)
- Brucella abortus biovar 1 (strain 9-941): fabA, 3-hydroxydecanoyl-[acyl-carrier-protein] dehydratase (Q57A93; by sequence model)
- Brucella anthropi (strain ATCC 49188 / DSM 6882 / CCUG 24695 / JCM 21032 / LMG 3331 / NBRC 15819 / NCTC 12168 / Alc 37) (Ochrobactrum anthropi): fabA, 3-hydroxydecanoyl-[acyl-carrier-protein] dehydratase (A6WWV7; by sequence model)
- Brucella canis (strain ATCC 23365 / NCTC 10854 / RM-666): fabA, 3-hydroxydecanoyl-[acyl-carrier-protein] dehydratase (A9MA02; by sequence model)
- Brucella melitensis biotype 1 (strain ATCC 23456 / CCUG 17765 / NCTC 10094 / 16M): fabA, 3-hydroxydecanoyl-[acyl-carrier-protein] dehydratase (P64103; by sequence model)
- Brucella melitensis biotype 2 (strain ATCC 23457): fabA, 3-hydroxydecanoyl-[acyl-carrier-protein] dehydratase (C0RG54; by sequence model)
- Brucella ovis (strain ATCC 25840 / 63/290 / NCTC 10512): fabA, 3-hydroxydecanoyl-[acyl-carrier-protein] dehydratase (A5VTB9; by sequence model)
- Brucella suis (strain ATCC 23445 / NCTC 10510): fabA, 3-hydroxydecanoyl-[acyl-carrier-protein] dehydratase (B0CK19; by sequence model)
- Brucella suis biovar 1 (strain 1330): fabA, 3-hydroxydecanoyl-[acyl-carrier-protein] dehydratase (P64104; by sequence model)
- Caulobacter sp. (strain K31): fabA, 3-hydroxydecanoyl-[acyl-carrier-protein] dehydratase (B0T7B6; by sequence model)
- Caulobacter vibrioides (strain ATCC 19089 / CIP 103742 / CB 15) (Caulobacter crescentus): fabA, 3-hydroxydecanoyl-[acyl-carrier-protein] dehydratase (Q9A246; by sequence model)
- Caulobacter vibrioides (strain NA1000 / CB15N) (Caulobacter crescentus): fabA, 3-hydroxydecanoyl-[acyl-carrier-protein] dehydratase (B8GVZ8; by sequence model)
- Cellvibrio japonicus (strain Ueda107) (Pseudomonas fluorescens subsp. cellulosa): fabA, 3-hydroxydecanoyl-[acyl-carrier-protein] dehydratase (B3PK88; by sequence model)
- Chelativorans sp. (strain BNC1): fabA, 3-hydroxydecanoyl-[acyl-carrier-protein] dehydratase (Q11BB9; by sequence model)
- Chromohalobacter israelensis (strain ATCC BAA-138 / DSM 3043 / CIP 106854 / NCIMB 13768 / 1H11) (Chromohalobacter salexigens): fabA, 3-hydroxydecanoyl-[acyl-carrier-protein] dehydratase (Q1R0D9; by sequence model)
- Citrobacter koseri (strain ATCC BAA-895 / CDC 4225-83 / SGSC4696): fabA, 3-hydroxydecanoyl-[acyl-carrier-protein] dehydratase (A8AIC5; by sequence model)
- Colwellia psychrerythraea (strain 34H / ATCC BAA-681) (Vibrio psychroerythus): fabA, 3-hydroxydecanoyl-[acyl-carrier-protein] dehydratase (Q47Z14; by sequence model)
- Cronobacter sakazakii (strain ATCC BAA-894) (Enterobacter sakazakii): fabA, 3-hydroxydecanoyl-[acyl-carrier-protein] dehydratase (A7MEX0; by sequence model)
- Ectopseudomonas mendocina (strain ymp) (Pseudomonas mendocina): fabA, 3-hydroxydecanoyl-[acyl-carrier-protein] dehydratase (A4XV59; by sequence model)
- Edwardsiella ictaluri (strain 93-146): fabA, 3-hydroxydecanoyl-[acyl-carrier-protein] dehydratase (C5BD83; by sequence model)
- Enterobacter sp. (strain 638): fabA, 3-hydroxydecanoyl-[acyl-carrier-protein] dehydratase (A4W8W6; by sequence model)
- Erwinia tasmaniensis (strain DSM 17950 / CFBP 7177 / CIP 109463 / NCPPB 4357 / Et1/99): fabA, 3-hydroxydecanoyl-[acyl-carrier-protein] dehydratase (B2VDE7; by sequence model)
- Escherichia coli (strain 55989 / EAEC): fabA, 3-hydroxydecanoyl-[acyl-carrier-protein] dehydratase (B7LE54; by sequence model)
- Escherichia coli (strain ATCC 8739 / DSM 1576 / NBRC 3972 / NCIMB 8545 / WDCM 00012 / Crooks): fabA, 3-hydroxydecanoyl-[acyl-carrier-protein] dehydratase (B1IVX8; by sequence model)
- Escherichia coli (strain K12 / DH10B): fabA, 3-hydroxydecanoyl-[acyl-carrier-protein] dehydratase (B1X8Q8; by sequence model)
- Escherichia coli (strain K12 / MC4100 / BW2952): fabA, 3-hydroxydecanoyl-[acyl-carrier-protein] dehydratase (C4ZQ80; by sequence model)
- Escherichia coli (strain SE11): fabA, 3-hydroxydecanoyl-[acyl-carrier-protein] dehydratase (B6I928; by sequence model)
- Escherichia coli (strain SMS-3-5 / SECEC): fabA, 3-hydroxydecanoyl-[acyl-carrier-protein] dehydratase (B1LJQ9; by sequence model)
- Escherichia coli (strain UTI89 / UPEC): fabA, 3-hydroxydecanoyl-[acyl-carrier-protein] dehydratase (Q1RDR0; by sequence model)
- Escherichia coli O127:H6 (strain E2348/69 / EPEC): fabA, 3-hydroxydecanoyl-[acyl-carrier-protein] dehydratase (B7UN33; by sequence model)
- Escherichia coli O139:H28 (strain E24377A / ETEC): fabA, 3-hydroxydecanoyl-[acyl-carrier-protein] dehydratase (A7ZK57; by sequence model)
- Escherichia coli O157:H7: fabA, 3-hydroxydecanoyl-[acyl-carrier-protein] dehydratase (P0A6Q4; by sequence model)
- Escherichia coli O157:H7 (strain EC4115 / EHEC): fabA, 3-hydroxydecanoyl-[acyl-carrier-protein] dehydratase (B5YT84; by sequence model)
- Escherichia coli O17:K52:H18 (strain UMN026 / ExPEC): fabA, 3-hydroxydecanoyl-[acyl-carrier-protein] dehydratase (B7N3B6; by sequence model)
- Escherichia coli O45:K1 (strain S88 / ExPEC): fabA, 3-hydroxydecanoyl-[acyl-carrier-protein] dehydratase (B7MHQ6; by sequence model)
- Escherichia coli O6:H1 (strain CFT073 / ATCC 700928 / UPEC): fabA, 3-hydroxydecanoyl-[acyl-carrier-protein] dehydratase (Q8FJ83)
- Escherichia coli O6:K15:H31 (strain 536 / UPEC): fabA, 3-hydroxydecanoyl-[acyl-carrier-protein] dehydratase (Q0TJA7; by sequence model)
- Escherichia coli O7:K1 (strain IAI39 / ExPEC): fabA, 3-hydroxydecanoyl-[acyl-carrier-protein] dehydratase (B7NM20; by sequence model)
- Escherichia coli O8 (strain IAI1): fabA, 3-hydroxydecanoyl-[acyl-carrier-protein] dehydratase (B7M883; by sequence model)
- Escherichia coli O81 (strain ED1a): fabA, 3-hydroxydecanoyl-[acyl-carrier-protein] dehydratase (B7MS65; by sequence model)
- Escherichia coli O9:H4 (strain HS): fabA, 3-hydroxydecanoyl-[acyl-carrier-protein] dehydratase (A7ZYQ6; by sequence model)
- Escherichia fergusonii (strain ATCC 35469 / DSM 13698 / CCUG 18766 / IAM 14443 / JCM 21226 / LMG 7866 / NBRC 102419 / NCTC 12128 / CDC 0568-73): fabA, 3-hydroxydecanoyl-[acyl-carrier-protein] dehydratase (B7LNW4; by sequence model)
- Gallus gallus (Chicken): FASN, Fatty acid synthase (P12276; physiological direction left-to-right; by similarity)
- Gillisella ampelina (strain ATCC BAA-846 / DSM 112012 / S4) (Agrobacterium vitis): fabA, 3-hydroxydecanoyl-[acyl-carrier-protein] dehydratase (B9JYL4; by sequence model)
- Glaesserella parasuis serovar 5 (strain SH0165) (Haemophilus parasuis): fabA, 3-hydroxydecanoyl-[acyl-carrier-protein] dehydratase (B8F8M2; by sequence model)
- Haemophilus ducreyi (strain 35000HP / ATCC 700724): fabA, 3-hydroxydecanoyl-[acyl-carrier-protein] dehydratase (Q7U343; by sequence model)
- Haemophilus influenzae (strain 86-028NP): fabA, 3-hydroxydecanoyl-[acyl-carrier-protein] dehydratase (Q4QKK1; by sequence model)
- Haemophilus influenzae (strain ATCC 51907 / DSM 11121 / KW20 / Rd): fabA, 3-hydroxydecanoyl-[acyl-carrier-protein] dehydratase (P45159)
- Haemophilus influenzae (strain PittGG): fabA, 3-hydroxydecanoyl-[acyl-carrier-protein] dehydratase (A5UEY7; by sequence model)
- Hahella chejuensis (strain KCTC 2396): fabA, 3-hydroxydecanoyl-[acyl-carrier-protein] dehydratase (Q2S8H5; by sequence model)
- Halorhodospira halophila (strain DSM 244 / SL1) (Ectothiorhodospira halophila (strain DSM 244 / SL1)): fabA, 3-hydroxydecanoyl-[acyl-carrier-protein] dehydratase (A1WT00; by sequence model)
- Hamiltonella defensa subsp. Acyrthosiphon pisum (strain 5AT): fabA, 3-hydroxydecanoyl-[acyl-carrier-protein] dehydratase (C4K8W9; by sequence model)
- Histophilus somni (strain 129Pt) (Haemophilus somnus): fabA, 3-hydroxydecanoyl-[acyl-carrier-protein] dehydratase (Q0I3F9; by sequence model)
- Hydrogenovibrio crunogenus (strain DSM 25203 / XCL-2) (Thiomicrospira crunogena): fabA, 3-hydroxydecanoyl-[acyl-carrier-protein] dehydratase (Q31E87; by sequence model)
- Hyphomonas neptunium (strain ATCC 15444): fabA, 3-hydroxydecanoyl-[acyl-carrier-protein] dehydratase (Q0BWN5; by sequence model)
- Idiomarina loihiensis (strain ATCC BAA-735 / DSM 15497 / L2-TR): fabA, 3-hydroxydecanoyl-[acyl-carrier-protein] dehydratase (Q5QYY0; by sequence model)
- Klebsiella pneumoniae subsp. pneumoniae (strain ATCC 700721 / MGH 78578): fabA, 3-hydroxydecanoyl-[acyl-carrier-protein] dehydratase (A6T748; by sequence model)
- Klebsiella variicola (strain 342) (Klebsiella pneumoniae): fabA, 3-hydroxydecanoyl-[acyl-carrier-protein] dehydratase (B5XY51; by sequence model)
- Mannheimia succiniciproducens (strain KCTC 0769BP / MBEL55E): fabA, 3-hydroxydecanoyl-[acyl-carrier-protein] dehydratase (Q65TA9; by sequence model)
- Maricaulis maris (strain MCS10) (Caulobacter maris): fabA, 3-hydroxydecanoyl-[acyl-carrier-protein] dehydratase (Q0AK52; by sequence model)
- Marinomonas sp. (strain MWYL1): fabA, 3-hydroxydecanoyl-[acyl-carrier-protein] dehydratase (A6W357; by sequence model)
- Mesorhizobium japonicum (strain LMG 29417 / CECT 9101 / MAFF 303099) (Mesorhizobium loti (strain MAFF 303099)): fabA, 3-hydroxydecanoyl-[acyl-carrier-protein] dehydratase (Q98BH8; by sequence model)
- Methylobacillus flagellatus (strain ATCC 51484 / DSM 6875 / VKM B-1610 / KT): fabA, 3-hydroxydecanoyl-[acyl-carrier-protein] dehydratase (Q1H026; by sequence model)
- Methylococcus capsulatus (strain ATCC 33009 / NCIMB 11132 / Bath): fabA, 3-hydroxydecanoyl-[acyl-carrier-protein] dehydratase (Q603C9; by sequence model)
- Mus musculus (Mouse): Fasn, Fatty acid synthase (P19096; physiological direction left-to-right; by similarity)
- Nitrobacter hamburgensis (strain DSM 10229 / NCIMB 13809 / X14): fabA, 3-hydroxydecanoyl-[acyl-carrier-protein] dehydratase (Q1QS54; by sequence model)
- Nitrobacter winogradskyi (strain ATCC 25391 / DSM 10237 / CIP 104748 / NCIMB 11846 / Nb-255): fabA, 3-hydroxydecanoyl-[acyl-carrier-protein] dehydratase (Q3SWN9; by sequence model)
- Nitrosococcus oceani (strain ATCC 19707 / BCRC 17464 / JCM 30415 / NCIMB 11848 / C-107): fabA, 3-hydroxydecanoyl-[acyl-carrier-protein] dehydratase (Q3J9C3; by sequence model)
- Pasteurella multocida (strain Pm70): fabA, 3-hydroxydecanoyl-[acyl-carrier-protein] dehydratase (Q9CNE8)
- Pectobacterium atrosepticum (strain SCRI 1043 / ATCC BAA-672) (Erwinia carotovora subsp. atroseptica): fabA, 3-hydroxydecanoyl-[acyl-carrier-protein] dehydratase (Q6D6D7; by sequence model)
- Pectobacterium carotovorum subsp. carotovorum (strain PC1): fabA, 3-hydroxydecanoyl-[acyl-carrier-protein] dehydratase (C6DKY2; by sequence model)
- Photobacterium profundum (strain SS9): fabA, 3-hydroxydecanoyl-[acyl-carrier-protein] dehydratase (Q6LR96; by sequence model)
- Photorhabdus laumondii subsp. laumondii (strain DSM 15139 / CIP 105565 / TT01) (Photorhabdus luminescens subsp. laumondii): fabA, 3-hydroxydecanoyl-[acyl-carrier-protein] dehydratase (Q7MB46; by sequence model)
- Proteus mirabilis (strain HI4320): fabA, 3-hydroxydecanoyl-[acyl-carrier-protein] dehydratase (B4EVD3; by sequence model)
- Pseudoalteromonas atlantica (strain T6c / ATCC BAA-1087): fabA, 3-hydroxydecanoyl-[acyl-carrier-protein] dehydratase (Q15UB1; by sequence model)
- Pseudoalteromonas translucida (strain TAC 125): fabA, 3-hydroxydecanoyl-[acyl-carrier-protein] dehydratase (Q3IGG9; by sequence model)
- Pseudomonas aeruginosa (strain ATCC 15692 / DSM 22644 / CIP 104116 / JCM 14847 / LMG 12228 / 1C / PRS 101 / PAO1): fabA, 3-hydroxydecanoyl-[acyl-carrier-protein] dehydratase (O33877)
- Pseudomonas aeruginosa (strain LESB58): fabA, 3-hydroxydecanoyl-[acyl-carrier-protein] dehydratase (B7UVB1; by sequence model)
- Pseudomonas aeruginosa (strain UCBPP-PA14): fabA, 3-hydroxydecanoyl-[acyl-carrier-protein] dehydratase (Q02K95; by sequence model)
- Pseudomonas entomophila (strain DSM 28517 / CCUG 61470 / CECT 7985 / L48): fabA, 3-hydroxydecanoyl-[acyl-carrier-protein] dehydratase (Q1I7M6; by sequence model)
- Pseudomonas fluorescens (strain ATCC BAA-477 / NRRL B-23932 / Pf-5): fabA, 3-hydroxydecanoyl-[acyl-carrier-protein] dehydratase (Q4KFX0; by sequence model)
- Pseudomonas fluorescens (strain Pf0-1): fabA, 3-hydroxydecanoyl-[acyl-carrier-protein] dehydratase (Q3K8F5; by sequence model)
- Pseudomonas fluorescens (strain SBW25): fabA, 3-hydroxydecanoyl-[acyl-carrier-protein] dehydratase (C3K743; by sequence model)
- Pseudomonas paraeruginosa (strain DSM 24068 / PA7) (Pseudomonas aeruginosa (strain PA7)): fabA, 3-hydroxydecanoyl-[acyl-carrier-protein] dehydratase (A6V7I3; by sequence model)
- Pseudomonas putida (strain ATCC 47054 / DSM 6125 / CFBP 8728 / NCIMB 11950 / KT2440): fabA, 3-hydroxydecanoyl-[acyl-carrier-protein] dehydratase (Q88FC4; by sequence model)
- Pseudomonas putida (strain ATCC 700007 / DSM 6899 / JCM 31910 / BCRC 17059 / LMG 24140 / F1): fabA, 3-hydroxydecanoyl-[acyl-carrier-protein] dehydratase (A5W140; by sequence model)
- Pseudomonas putida (strain GB-1): fabA, 3-hydroxydecanoyl-[acyl-carrier-protein] dehydratase (B0KNV6; by sequence model)
- Pseudomonas putida (strain W619): fabA, 3-hydroxydecanoyl-[acyl-carrier-protein] dehydratase (B1JAU1; by sequence model)
- Pseudomonas savastanoi pv. phaseolicola (strain 1448A / Race 6) (Pseudomonas syringae pv. phaseolicola (strain 1448A / Race 6)): fabA, 3-hydroxydecanoyl-[acyl-carrier-protein] dehydratase (Q48K61; by sequence model)
- Pseudomonas syringae pv. syringae (strain B728a): fabA, 3-hydroxydecanoyl-[acyl-carrier-protein] dehydratase (Q4ZUV9; by sequence model)
- Pseudomonas syringae pv. tomato (strain ATCC BAA-871 / DC3000): fabA, 3-hydroxydecanoyl-[acyl-carrier-protein] dehydratase (Q883Y6; by sequence model)
- Rattus norvegicus (Rat): Fasn, Fatty acid synthase (P12785; physiological direction left-to-right; by similarity)
- Rhizobium meliloti (strain 1021) (Ensifer meliloti) (Sinorhizobium meliloti): fabA, 3-hydroxydecanoyl-[acyl-carrier-protein] dehydratase (Q92SV8; by sequence model)
- Rhizobium rhizogenes (strain K84 / ATCC BAA-868) (Agrobacterium radiobacter): fabA, 3-hydroxydecanoyl-[acyl-carrier-protein] dehydratase (B9JGS3; by sequence model)
- Rhodopseudomonas palustris (strain ATCC BAA-98 / CGA009): fabA, 3-hydroxydecanoyl-[acyl-carrier-protein] dehydratase (P61450; by sequence model)
- Rhodopseudomonas palustris (strain BisA53): fabA, 3-hydroxydecanoyl-[acyl-carrier-protein] dehydratase (Q07V18; by sequence model)
- Rhodopseudomonas palustris (strain BisB18): fabA, 3-hydroxydecanoyl-[acyl-carrier-protein] dehydratase (Q21CG2; by sequence model)
- Rhodopseudomonas palustris (strain BisB5): fabA, 3-hydroxydecanoyl-[acyl-carrier-protein] dehydratase (Q13EM9; by sequence model)
- Rhodopseudomonas palustris (strain HaA2): fabA, 3-hydroxydecanoyl-[acyl-carrier-protein] dehydratase (Q2J2I6; by sequence model)
- Rhodopseudomonas palustris (strain TIE-1): fabA, 3-hydroxydecanoyl-[acyl-carrier-protein] dehydratase (B3QAA3; by sequence model)
- Saccharophagus degradans (strain 2-40 / ATCC 43961 / DSM 17024): fabA, 3-hydroxydecanoyl-[acyl-carrier-protein] dehydratase (Q21M18; by sequence model)
- Salmonella agona (strain SL483): fabA, 3-hydroxydecanoyl-[acyl-carrier-protein] dehydratase (B5F1V1; by sequence model)
- Salmonella arizonae (strain ATCC BAA-731 / CDC346-86 / RSK2980): fabA, 3-hydroxydecanoyl-[acyl-carrier-protein] dehydratase (A9MHT5; by sequence model)
- Salmonella choleraesuis (strain SC-B67): fabA, 3-hydroxydecanoyl-[acyl-carrier-protein] dehydratase (Q57QT6; by sequence model)
- Salmonella dublin (strain CT_02021853): fabA, 3-hydroxydecanoyl-[acyl-carrier-protein] dehydratase (B5FQZ7; by sequence model)
- Salmonella enteritidis PT4 (strain P125109): fabA, 3-hydroxydecanoyl-[acyl-carrier-protein] dehydratase (B5QZF7; by sequence model)
- Salmonella gallinarum (strain 287/91 / NCTC 13346): fabA, 3-hydroxydecanoyl-[acyl-carrier-protein] dehydratase (B5R6C0; by sequence model)
- Salmonella heidelberg (strain SL476): fabA, 3-hydroxydecanoyl-[acyl-carrier-protein] dehydratase (B4TDZ4; by sequence model)
- Salmonella newport (strain SL254): fabA, 3-hydroxydecanoyl-[acyl-carrier-protein] dehydratase (B4T1Z7; by sequence model)
- Salmonella paratyphi A (strain AKU_12601): fabA, 3-hydroxydecanoyl-[acyl-carrier-protein] dehydratase (B5BBL3; by sequence model)
- Salmonella paratyphi A (strain ATCC 9150 / SARB42): fabA, 3-hydroxydecanoyl-[acyl-carrier-protein] dehydratase (Q5PGD2; by sequence model)
- Salmonella paratyphi B (strain ATCC BAA-1250 / SPB7): fabA, 3-hydroxydecanoyl-[acyl-carrier-protein] dehydratase (A9N6X4; by sequence model)
- Salmonella paratyphi C (strain RKS4594): fabA, 3-hydroxydecanoyl-[acyl-carrier-protein] dehydratase (C0Q8D8; by sequence model)
- Salmonella schwarzengrund (strain CVM19633): fabA, 3-hydroxydecanoyl-[acyl-carrier-protein] dehydratase (B4TSI0; by sequence model)
- Salmonella typhi: fabA, 3-hydroxydecanoyl-[acyl-carrier-protein] dehydratase (P64106; by sequence model)
- Salmonella typhimurium (strain LT2 / SGSC1412 / ATCC 700720): fabA, 3-hydroxydecanoyl-[acyl-carrier-protein] dehydratase (P64105; by sequence model)
- Serratia proteamaculans (strain 568): fabA, 3-hydroxydecanoyl-[acyl-carrier-protein] dehydratase (A8GCL5; by sequence model)
- Shewanella amazonensis (strain ATCC BAA-1098 / SB2B): fabA, 3-hydroxydecanoyl-[acyl-carrier-protein] dehydratase (A1S606; by sequence model)
- Shewanella baltica (strain OS155 / ATCC BAA-1091): fabA, 3-hydroxydecanoyl-[acyl-carrier-protein] dehydratase (A3D5P5; by sequence model)
- Shewanella baltica (strain OS185): fabA, 3-hydroxydecanoyl-[acyl-carrier-protein] dehydratase (A6WPK1; by sequence model)
- Shewanella baltica (strain OS195): fabA, 3-hydroxydecanoyl-[acyl-carrier-protein] dehydratase (A9L586; by sequence model)
- Shewanella baltica (strain OS223): fabA, 3-hydroxydecanoyl-[acyl-carrier-protein] dehydratase (B8E711; by sequence model)
- Shewanella denitrificans (strain OS217 / ATCC BAA-1090 / DSM 15013): fabA, 3-hydroxydecanoyl-[acyl-carrier-protein] dehydratase (Q12LD1; by sequence model)
- Shewanella frigidimarina (strain NCIMB 400): fabA, 3-hydroxydecanoyl-[acyl-carrier-protein] dehydratase (Q07ZR8; by sequence model)
- Shewanella halifaxensis (strain HAW-EB4): fabA, 3-hydroxydecanoyl-[acyl-carrier-protein] dehydratase (B0TIX2; by sequence model)
- Shewanella loihica (strain ATCC BAA-1088 / PV-4): fabA, 3-hydroxydecanoyl-[acyl-carrier-protein] dehydratase (A3QDY5; by sequence model)
- Shewanella oneidensis (strain ATCC 700550 / JCM 31522 / CIP 106686 / LMG 19005 / NCIMB 14063 / MR-1): fabA, 3-hydroxydecanoyl-[acyl-carrier-protein] dehydratase (Q8EFV9; by sequence model)
- Shewanella pealeana (strain ATCC 700345 / ANG-SQ1): fabA, 3-hydroxydecanoyl-[acyl-carrier-protein] dehydratase (A8H3Y6; by sequence model)
- Shewanella piezotolerans (strain WP3 / JCM 13877): fabA, 3-hydroxydecanoyl-[acyl-carrier-protein] dehydratase (B8CPF2; by sequence model)
- Shewanella putrefaciens (strain CN-32 / ATCC BAA-453): fabA, 3-hydroxydecanoyl-[acyl-carrier-protein] dehydratase (A4Y5X9; by sequence model)
- Shewanella sediminis (strain HAW-EB3): fabA, 3-hydroxydecanoyl-[acyl-carrier-protein] dehydratase (A8FW54; by sequence model)
- Shewanella sp. (strain ANA-3): fabA, 3-hydroxydecanoyl-[acyl-carrier-protein] dehydratase (A0KVM1; by sequence model)
- Shewanella sp. (strain MR-4): fabA, 3-hydroxydecanoyl-[acyl-carrier-protein] dehydratase (Q0HJZ4; by sequence model)
- Shewanella sp. (strain MR-7): fabA, 3-hydroxydecanoyl-[acyl-carrier-protein] dehydratase (Q0HW95; by sequence model)
- Shewanella sp. (strain W3-18-1): fabA, 3-hydroxydecanoyl-[acyl-carrier-protein] dehydratase (A1RKL7; by sequence model)
- Shewanella woodyi (strain ATCC 51908 / MS32): fabA, 3-hydroxydecanoyl-[acyl-carrier-protein] dehydratase (B1KDN5; by sequence model)
- Shigella boydii serotype 18 (strain CDC 3083-94 / BS512): fabA, 3-hydroxydecanoyl-[acyl-carrier-protein] dehydratase (B2TTU1; by sequence model)
- Shigella boydii serotype 4 (strain Sb227): fabA, 3-hydroxydecanoyl-[acyl-carrier-protein] dehydratase (Q31YL7; by sequence model)
- Shigella dysenteriae serotype 1 (strain Sd197): fabA, 3-hydroxydecanoyl-[acyl-carrier-protein] dehydratase (Q32HV2; by sequence model)
- Shigella flexneri: fabA, 3-hydroxydecanoyl-[acyl-carrier-protein] dehydratase (P0A6Q5)
- Shigella sonnei (strain Ss046): fabA, 3-hydroxydecanoyl-[acyl-carrier-protein] dehydratase (Q3Z3G7; by sequence model)
- Sinorhizobium fredii (strain NBRC 101917 / NGR234): fabA, 3-hydroxydecanoyl-[acyl-carrier-protein] dehydratase (C3MC75; by sequence model)
- Sinorhizobium medicae (strain WSM419) (Ensifer medicae): fabA, 3-hydroxydecanoyl-[acyl-carrier-protein] dehydratase (A6UF38; by sequence model)
- Sodalis glossinidius (strain morsitans): fabA, 3-hydroxydecanoyl-[acyl-carrier-protein] dehydratase (Q2NU74; by sequence model)
- Stenotrophomonas maltophilia (strain K279a): fabA, 3-hydroxydecanoyl-[acyl-carrier-protein] dehydratase (B2FLR1; by sequence model)
- Stenotrophomonas maltophilia (strain R551-3): fabA, 3-hydroxydecanoyl-[acyl-carrier-protein] dehydratase (B4SIF4; by sequence model)
- Stutzerimonas stutzeri (strain A1501) (Pseudomonas stutzeri): fabA, 3-hydroxydecanoyl-[acyl-carrier-protein] dehydratase (A4VKR6; by sequence model)
- Teredinibacter turnerae (strain ATCC 39867 / T7901): fabA, 3-hydroxydecanoyl-[acyl-carrier-protein] dehydratase (C5BQA1; by sequence model)
- Vibrio campbellii (strain ATCC BAA-1116): fabA, 3-hydroxydecanoyl-[acyl-carrier-protein] dehydratase (A7N0M3; by sequence model)
- Vibrio cholerae serotype O1 (strain ATCC 39315 / El Tor Inaba N16961): fabA, 3-hydroxydecanoyl-[acyl-carrier-protein] dehydratase (Q9KS00)
- Vibrio cholerae serotype O1 (strain ATCC 39541 / Classical Ogawa 395 / O395): fabA, 3-hydroxydecanoyl-[acyl-carrier-protein] dehydratase (A5F850; by sequence model)
- Vibrio cholerae serotype O1 (strain M66-2): fabA, 3-hydroxydecanoyl-[acyl-carrier-protein] dehydratase (C3LMG6; by sequence model)
- Vibrio parahaemolyticus serotype O3:K6 (strain RIMD 2210633): fabA, 3-hydroxydecanoyl-[acyl-carrier-protein] dehydratase (Q87PC5; by sequence model)
- Vibrio vulnificus (strain CMCP6): fabA, 3-hydroxydecanoyl-[acyl-carrier-protein] dehydratase (Q8D9H3; by sequence model)
- Vibrio vulnificus (strain YJ016): fabA, 3-hydroxydecanoyl-[acyl-carrier-protein] dehydratase (Q7M7J5; by sequence model)
- Wigglesworthia glossinidia brevipalpis: fabA, 3-hydroxydecanoyl-[acyl-carrier-protein] dehydratase (Q8D2Q4; by sequence model)
- Xanthomonas campestris pv. campestris (strain 8004): fabA, 3-hydroxydecanoyl-[acyl-carrier-protein] dehydratase (Q4UQI1; by sequence model)
- Xanthomonas campestris pv. campestris (strain ATCC 33913 / DSM 3586 / NCPPB 528 / LMG 568 / P 25): fabA, 3-hydroxydecanoyl-[acyl-carrier-protein] dehydratase (Q8PCW9; by sequence model)
- Xanthomonas campestris pv. campestris (strain B100): fabA, 3-hydroxydecanoyl-[acyl-carrier-protein] dehydratase (B0RVP4; by sequence model)
- Xanthomonas citri pv. citri (strain 306): fabA, 3-hydroxydecanoyl-[acyl-carrier-protein] dehydratase (Q8PGJ2; by sequence model)
- Xanthomonas euvesicatoria pv. vesicatoria (strain 85-10) (Xanthomonas campestris pv. vesicatoria): fabA, 3-hydroxydecanoyl-[acyl-carrier-protein] dehydratase (Q3BP41; by sequence model)
- Xanthomonas oryzae pv. oryzae (strain KACC10331 / KXO85): fabA, 3-hydroxydecanoyl-[acyl-carrier-protein] dehydratase (Q5H4V4; by sequence model)
- Xanthomonas oryzae pv. oryzae (strain MAFF 311018): fabA, 3-hydroxydecanoyl-[acyl-carrier-protein] dehydratase (Q2P7N0; by sequence model)
- Xylella fastidiosa (strain 9a5c): fabA, 3-hydroxydecanoyl-[acyl-carrier-protein] dehydratase (Q9PFT5)
- Xylella fastidiosa (strain M12): fabA, 3-hydroxydecanoyl-[acyl-carrier-protein] dehydratase (B0U452; by sequence model)
- Xylella fastidiosa (strain M23): fabA, 3-hydroxydecanoyl-[acyl-carrier-protein] dehydratase (B2I7H0; by sequence model)
- Xylella fastidiosa (strain Temecula1 / ATCC 700964): fabA, 3-hydroxydecanoyl-[acyl-carrier-protein] dehydratase (Q87B86; by sequence model)
- Yersinia enterocolitica serotype O:8 / biotype 1B (strain NCTC 13174 / 8081): fabA, 3-hydroxydecanoyl-[acyl-carrier-protein] dehydratase (A1JMS5; by sequence model)
- Yersinia pestis: fabA, 3-hydroxydecanoyl-[acyl-carrier-protein] dehydratase (Q8ZG80; by sequence model)
- Yersinia pestis bv. Antiqua (strain Angola): fabA, 3-hydroxydecanoyl-[acyl-carrier-protein] dehydratase (A9R7H1; by sequence model)
- Yersinia pestis bv. Antiqua (strain Antiqua): fabA, 3-hydroxydecanoyl-[acyl-carrier-protein] dehydratase (Q1CA31; by sequence model)
- Yersinia pestis bv. Antiqua (strain Nepal516): fabA, 3-hydroxydecanoyl-[acyl-carrier-protein] dehydratase (Q1CGK4; by sequence model)
- Yersinia pseudotuberculosis serotype I (strain IP32953): fabA, 3-hydroxydecanoyl-[acyl-carrier-protein] dehydratase (Q66CF3; by sequence model)
- Yersinia pseudotuberculosis serotype O:1b (strain IP 31758): fabA, 3-hydroxydecanoyl-[acyl-carrier-protein] dehydratase (A7FJT3; by sequence model)

Literature: PMID:7567999, PMID:9356448, PMID:8910376, PMID:8962082

These participants make up RHEA:41860: (3R)-hydroxydecanoyl-[ACP] = (2E)-decenoyl-[ACP] + H2O
Gene Ontology function: GO:0019171 (3R)-hydroxyacyl-[acyl-carrier-protein] dehydratase activity
Cross-references: EcoCyc RXN-9655; MetaCyc RXN-9655; KEGG R04535
Specific form of: a (3R)-hydroxyacyl-[ACP] = a (2E)-enoyl-[ACP] + H2O (RHEA:13097)
